tetramethylammonium
Homo sapiens, Comparative Toxicogenomics Database, MeSH C027917

Tetramethylammonium results in decreased activity of protein:
- BCHE (PMID 31173753)

Interactions in context:
- tetramethylammonium affects the reaction [SLC47A1 protein results in increased uptake of 1-Methyl-4-phenylpyridinium] (PMID 22419765)
- tetramethylammonium inhibits the reaction [SLC47A1 protein affects the uptake of Paraquat] (PMID 17495125)
